AP5Z1 (Homo sapiens): relations recorded in Comparative Toxicogenomics Database
This database curates links between chemicals and genes. Its gene-to-gene pairs are inferred by rule, often only because both genes are linked to the same chemical, so the cited papers may not show a direct effect.

AP5Z1 has its state changed by CXCL8 [PMID 25435355, 28238931]; HSPA1A [PMID 25435355, 31730894].
AP5Z1 is affected by Arsenic [PMID 25304211]; Copper [PMID 20971185]; Licochalcone B [PMID 33647349]; N(alpha)-methyl-L-tryptophan [PMID 31054353]; Silver [PMID 26014281]; Zinc deficiency [PMID 18593933]; acrolein [PMID 32699268]; aflatoxin B1 [PMID 27153756]; all-trans-retinoic acid [PMID 21934132]; alpha-pinene [PMID 32699268]; aristolochic acid A [PMID 33212167]; benzo[a]pyrene [PMID 25435355]; bisphenol A [PMID 20678512, 25181051, 30816183]; copper(II) sulfate [PMID 19549813]; cyclosporin A [PMID 20106945, 22147139, 25562108]; geraniol [PMID 27683099]; ivermectin [PMID 32959892]; ozone [PMID 32699268, 35430440]; paracetamol [PMID 29067470]; perfluorononanoic acid [PMID 25812627]; perfluorooctane-1-sulfonic acid [PMID 25812627]; perfluorooctanoic acid [PMID 25812627]; valproic acid [PMID 23179753, 25979313, 28001369, 37505509]; volatile organic compound [PMID 32699268].